# ST6GALNAC5, ST6 (alpha-N-acetyl-neuraminyl-2,3-beta-galactosyl-1,3)-N-acetylgalactosaminide alpha-2,6-sialyltransferase 5 (Macaca mulatta)

Lipid-related gene in the LIPID MAPS Proteome Database (LMP014919). Gene ID 705908. UniProt F6UEG4.

Alternate names: ST6 (alpha-N-acetyl-neuraminyl-2,3-beta-galactosyl-1,3)-N-acetylgalactosaminide alpha-2,6-sialyltransferase 5;
Map Location: chromosome:1
KEGG pathways: Glycosphingolipid biosynthesis - ganglio series; Metabolic pathways
GO function: alpha-N-acetylgalactosaminide alpha-2,6-sialyltransferase activity (IEA)
GO process: glycosphingolipid biosynthetic process (IEA); oligosaccharide biosynthetic process (IEA); protein glycosylation (IEA)
GO component: integral component of Golgi membrane (IEA)
Domains: Glycosyl transferase, family 29; Sialyltransferase